MNXR184817: L-tryptophan isonitrile synthase

Reaction: (2S)-3-(1H-indol-3-yl)-2-isocyanopropanoate (MNXM1100438) + formaldehyde (MNXM1364673) + hydroxyacetone (MNXM1744) + phosphate (MNXM9) + H2O (WATER) = D-ribulose 5-phosphate (MNXM145) + L-tryptophan (MNXM741553)
Mass and charge balanced.
Compounds:
- (2S)-3-(1H-indol-3-yl)-2-isocyanopropanoate (MNXM1100438; seedM:cpd31820), C12H10N2O2, charge 0, SMILES C#[N+][C@@H](CC1=CNC2=CC=CC=C12)C(=O)[O-]
- formaldehyde (MNXM1364673; chebi:16842), CH2O, charge 0, SMILES [H]C([H])=O
- hydroxyacetone (MNXM1744; chebi:27957), C3H6O2, charge 0, SMILES CC(=O)CO
- phosphate (MNXM9; chebi:43474), HO4P, charge -2, SMILES [H]OP(=O)([O-])[O-]
- H2O (WATER; mnx:WATER), H2O, charge 0, SMILES [H]O[H]
- D-ribulose 5-phosphate (MNXM145; chebi:58121), C5H9O8P, charge -2, SMILES O=C(CO)[C@H](O)[C@H](O)COP(=O)([O-])[O-]
- L-tryptophan (MNXM741553; chebi:57912), C11H12N2O2, charge 0, SMILES [NH3+][C@@H](CC1=CNC2=C1C=CC=C2)C(=O)[O-]
EC numbers: 4.1.99.25 (L-tryptophan isonitrile synthase)

The same reaction in each source database:
- ModelSEED rxn42838: L-Tryptophan + D-Ribulose5-phosphate = H2O + Phosphate + Formaldehyde + Acetol + (2S)-3-(1H-indol-3-yl)-2-isocyanopropanoate
